conserved hypothetical protein (PA4948); also called yjeE

Organism: Pseudomonas aeruginosa PAO1
Location: Cytoplasmic
General function: threonylcarbamoyladenosine biosynthetic process